Organism: Rattus norvegicus
Source: PhosphoSitePlus regulatory sites

Modified sites with a known effect (1):
- Y14 phosphorylation: VDSEGHLyTVPIREQ | function: activity, induced; molecular association, regulation; intracellular localization | process: endocytosis, altered | protein binding: RHOA (induced) | note: activates fibronectin secretion; insulin receptor was endocytosed with Y14 phosphorylated caveolin-1 | PMID 10585286; 17121865; 19543529

Protein: Cav1 (caveolin 1)
Protein type: Adaptor/scaffold; Motility/polarity/chemotaxis; Nuclear receptor co-regulator
UniProt: P41350
